# (-)-Hygrine
KEGG compound C11359

Properties:
Formula: C8H15NO
Exact mass: 141.1154
Mol weight: 141.21

Reactions:
1-Methylpyrrolinium <=> (-)-Hygrine (R08428)

Pathways:
Biosynthesis of alkaloids derived from ornithine, lysine and nicotinic acid (map01064)

Classification:
Phytochemical compounds > Alkaloids > Alkaloids derived from ornithine > Pyrrolidine alkaloids

Cross-references:
CAS: 65941-22-2
PubChem: 13534
ChEBI: 92
KNApSAcK: C00002046
J-GLOBAL: J918.167I
